Urea transporter splice variant (gene SLC14A1, UniProt Q2TM53, BMDBP02168)

Organism: Bos taurus
Type: enzyme
General function: Involved in urea transmembrane transporter activity

Associated metabolites
Urea; Water

Pathways
Kidney Function (SMP0119376)